A KEGG ortholog group

Functional classification:
KEGG Orthology (KO) > Brite Hierarchies > Protein families: genetic information processing > Transfer RNA biogenesis
Transfer RNA biogenesis > Prokaryotic type > tRNA modification factors > Thiolation factors

The ortholog described above: tRNA 2-thiocytidine biosynthesis protein TtcA
KEGG ortholog K14058
Symbol: ttcA

Genes in model organisms:
Escherichia coli K-12 MG1655: ttcA
Pseudomonas aeruginosa PAO1: PA1192

Cross-references:
COG: COG0037

References:
Jager G et al. The conserved Cys-X1-X2-Cys motif present in the TtcA protein is required for the thiolation of cytidine in position 32 of tRNA from Salmonella enterica serovar Typhimurium. J Bacteriol 186:750-7 (2004) doi:10.1128/JB.186.3.750-757.2004
